Pathway figure: Reuterin, Phenyllactic Acid, and Exopolysaccharides as Main Antifungal Molecules Produced by Lactic Acid Bacteria: A Scoping Review
Paper: Reuterin, Phenyllactic Acid, and Exopolysaccharides as Main Antifungal Molecules Produced by Lactic Acid Bacteria: A Scoping Review. Andrea Ponzio, et al. Foods. 2024 Mar;13(5). PMC10930965, F1

Caption: The pdu operon metabolic pathway of reuterin and its system
